An enzyme

## Reaction
N6-methyladenine in mRNA + 2-oxoglutarate + O2 = adenine in mRNA + formaldehyde + succinate + CO2

## Substrates
N6-methyladenine in mRNA; 2-oxoglutarate; O2

## Products
adenine in mRNA; formaldehyde; succinate; CO2

The enzyme described above: mRNA N6-methyladenine demethylase
EC 1.14.11.53
Class: Oxidoreductases > Acting on paired donors, with incorporation or reduction of molecular oxygen > With 2-oxoglutarate as one donor, and incorporation of one atom of oxygen into each donor
Systematic name: mRNA-N6-methyladenosine,2-oxoglutarate:oxygen oxidoreductase (formaldehyde-forming)
Also called: ALKBH5; FTO

## Comment
Contains iron(II). Catalyses oxidative demethylation of mRNA N6-methyladenine. The FTO enzyme from human can also demethylate N3-methylthymine from single stranded DNA and N3-methyluridine from single stranded RNA [1,2] with low activity [3].

## Orthologs
mRNA N6-methyladenine demethylase (ALKBH5, K10767): human ALKBH5; Arabidopsis AT1G48980, AT2G17970, AT2G48080, AT4G02940, AT4G36090
mRNA N6-methyladenine demethylase (FTO, K19469): human FTO

## History
EC 1.14.11.53 created 2016

## References
Jia G et al. Oxidative demethylation of 3-methylthymine and 3-methyluracil in single-stranded DNA and RNA by mouse and human FTO. FEBS Lett 582:3313-9 (2008) PMID:18775698
Han Z et al. Crystal structure of the FTO protein reveals basis for its substrate specificity. Nature 464:1205-9 (2010) PMID:20376003
Jia G et al. N6-methyladenosine in nuclear RNA is a major substrate of the obesity-associated FTO. Nat Chem Biol 7:885-7 (2011) PMID:22002720
Zheng G et al. ALKBH5 is a mammalian RNA demethylase that impacts RNA metabolism and mouse fertility. Mol Cell 49:18-29 (2013) PMID:23177736
Feng C et al. Crystal structures of the human RNA demethylase Alkbh5 reveal basis for substrate recognition. J Biol Chem 289:11571-83 (2014) PMID:24616105
Xu C et al. Structures of human ALKBH5 demethylase reveal a unique binding mode for specific  single-stranded N6-methyladenosine RNA demethylation. J Biol Chem 289:17299-311 (2014) PMID:24778178
Aik W et al. Structure of human RNA N(6)-methyladenine demethylase ALKBH5 provides insights into its mechanisms of nucleic acid recognition and demethylation. Nucleic Acids Res 42:4741-54 (2014) PMID:24489119
